A human signalling or metabolic network element (an asterisk marks a variant)

## Definition
BaP -> (AHR+ARNT) => (CYP1A1,CYP1B1)

## Steps
(1) BaP (Benzo[a]pyrene) activates (AHR+ARNT).
(2) (AHR+ARNT) induces expression of (CYP1A1,CYP1B1).

## Perturbants
- C07535 (BaP)  Benzo[a]pyrene

## Genes
- AHR; aryl hydrocarbon receptor (GeneID 196)
- ARNT; aryl hydrocarbon receptor nuclear translocator (GeneID 405)
- CYP1A1; cytochrome P450 family 1 subfamily A member 1 (GeneID 1543)
- CYP1B1; cytochrome P450 family 1 subfamily B member 1 (GeneID 1545)

This network is BaP to Ahr signaling pathway.
KEGG network element N01366, Homo sapiens
Type: Env factor

## Network maps
- Nuclear receptor signaling (cancer) (nt06227)

## Pathways
- Chemical carcinogenesis - receptor activation (hsa05207)

## Diseases
- Hepatocellular carcinoma (H00048)
- Non-small cell lung cancer (H00014)

## References
- Shimizu Y et al. Benzo[a]pyrene carcinogenicity is lost in mice lacking the aryl hydrocarbon receptor. Proc Natl Acad Sci U S A 97:779-82 (2000) doi:10.1073/pnas.97.2.779
- Luch A. Nature and nurture - lessons from chemical carcinogenesis. Nat Rev Cancer 5:113-25 (2005) doi:10.1038/nrc1546
- Hidaka T et al. Aryl Hydrocarbon Receptor Modulates Carcinogenesis and Maintenance of Skin Cancers. Front Med (Lausanne) 6:194 (2019) doi:10.3389/fmed.2019.00194
- Shi S et al. The aryl hydrocarbon receptor nuclear translocator (Arnt) is required for tumor initiation by benzo[a]pyrene. Carcinogenesis 30:1957-61 (2009) doi:10.1093/carcin/bgp201
